mdm2 (ZFIN:ZDB-GENE-990415-153)
Organism: Danio rerio
Type: Gene Ontology causal activity model

Annotated activities:
- mdm2 acts causally upstream of or within pronephric glomerulus morphogenesis [PMID 25349197]
- mdm2 acts causally upstream of or within regulation of cell cycle [PMID 20075382]
- mdm2 acts causally upstream of or within regulation of protein stability [PMID 25746004]
- mdm2 acts causally upstream of or within negative regulation of epithelial cell apoptotic process [PMID 27882940]
- mdm2 acts causally upstream of or within negative regulation of intrinsic apoptotic signaling pathway by p53 class mediator [PMID 27882940]
- mdm2 acts causally upstream of or within negative regulation of apoptotic process [PMID 20075382]
- mdm2 acts causally upstream of or within response to X-ray [PMID 21170325]